aqp1a.1 (ZFIN:ZDB-GENE-030131-7764)
Organism: Danio rerio
Type: Gene Ontology causal activity model

Annotated activities:
- aqp1a.1 has ammonium channel activity [PMID 20739606]
- aqp1a.1 has carbon dioxide transmembrane transporter activity [PMID 20739606]
- aqp1a.1 acts causally upstream of or within proton export across plasma membrane [PMID 26287615]
- aqp1a.1 acts causally upstream of or within ammonium transmembrane transport [PMID 26677259]
- aqp1a.1 acts causally upstream of or within carbon dioxide transport [PMID 26677259]
- aqp1a.1 has water channel activity [PMID 20739606]
- aqp1a.1 has water transmembrane transporter activity [PMID 20149227]